Glycosyl hydrolase 31
Organism: Homo sapiens
Source: UniProt family, family

Members (7):
GAA, GANAB, GANC, MGAM, MGAM2, MYORG, SI